GABPB1 (GA binding protein transcription factor subunit beta 1)
Homo sapiens, OmniPath curated transcription factor targets

Targets, with the resources that list them (2):
- RB1 (RB transcriptional corepressor 1): ORegAnno; PMID 15618023
- OXTR (oxytocin receptor): TRRUST; PMID 10218980
